MNXR103660: RE2377

Reaction: 2,3-epoxy-alpha-tocopheryl quinone + H2O2 = 4alpha,5-epoxy-8alpha-hydroperoxytocopherone + H2O
Mass and charge balanced.
Compounds:
- 2,3-epoxy-alpha-tocopheryl quinone (MNXM165601; biggM:CE5840), C29H50O4, charge 0, SMILES CC1=C(C)C(=O)C2(CC[C@](C)(O)CCC[C@@H](C)CCC[C@@H](C)CCCC(C)C)OC2(C)C1=O
- H2O2 (MNXM732620; chebi:16240), H2O2, charge 0, SMILES [H]OO[H]
- 4alpha,5-epoxy-8alpha-hydroperoxytocopherone (MNXM166480; biggM:CE5839), C29H50O5, charge 0, SMILES CC1=C(C)C2(OO)OC(C)(CCC[C@@H](C)CCC[C@@H](C)CCCC(C)C)CCC23OC3(C)C1=O
- H2O (WATER; mnx:WATER), H2O, charge 0, SMILES [H]O[H]

The same reaction in each source database:
- BiGG RE2377C (RE2377): Hydrogen peroxide + 2,3-epoxy-alpha-tocopheryl quinone = H2O H2O + 4alpha,5-epoxy-8alpha-hydroperoxytocopherone
